# Id1 (inhibitor of DNA binding 1, HLH protein)

Organism: Mus musculus
Source: TRRUST v2
Content: regulatory links found by sentence-based text mining and checked by hand

Activated targets (4):
- Ifng (interferon gamma): PMID 17012234
- Myod1 (myogenic differentiation 1): PMID 19920078
- Rel (Rel proto-oncogene, NFKB subunit): PMID 17012234
- Tnf (tumor necrosis factor): PMID 17012234

Repressed targets (7):
- Alpl (alkaline phosphatase, liver/bone/kidney): PMID 18287524
- Bglap2 (bone gamma-carboxyglutamate protein 2): PMID 18287524
- Cdkn1a (cyclin dependent kinase inhibitor 1A): PMID 18092003
- Cdkn2a (cyclin dependent kinase inhibitor 2A): PMID 11427735
- Rorc (RAR-related orphan receptor gamma): PMID 18489764
- Runx2 (runt related transcription factor 2): PMID 18287524
- Thbs1 (thrombospondin 1): PMID 12498716
